# CKA1

Organism: Saccharomyces cerevisiae
Source: iPTMnet
Note: the organism is that of the substrates

Substrates (phosphorylation sites) (35):
- NRG1 (transcriptional regulator NRG1): S163 (PhosphoGRID); T161 (PhosphoGRID); PMID 16607517, 18407956, 19684113, 19779198, 20702584, 21177495, 21126336
- SGT1 (co-chaperone SGT1): S361 (PhosphoGRID); PMID 19398558
- PTC2 (type 2C protein phosphatase PTC2): T376 (PhosphoGRID); PMID 17325030, 19779198
- TOP2 (DNA topoisomerase 2): S1356 (PhosphoGRID); S1363 (PhosphoGRID); T1365 (PhosphoGRID); PMID 10094396, 19779198
- LSB3 (Lsb3p): S255 (PhosphoGRID); PMID 21177495
- SRP1 (karyopherin alpha): S67 (PhosphoGRID); PMID 9258433
- NAP1 (histone chaperone NAP1): S159 (PhosphoGRID); S177 (PhosphoGRID); S397 (PhosphoGRID); PMID 18086883, 17330950, 17563356, 18407956, 19684113, 19779198, 19795423, 19823750, 20489023, 21126336, 21177495
- YER079W (uncharacterized protein): S194 (PhosphoGRID); PMID 18407956, 21177495
- ABF1 (DNA-binding protein ABF1): S720 (PhosphoGRID); PMID 17330950, 18407956, 19779198, 19795423, 19823750, 20702584, 21126336, 7608180
- CDC28 (cyclin-dependent serine/threonine-protein kinase CDC28): S46 (PhosphoGRID); PMID 10998356, 11827161
- FYV8 (Fyv8p): S100 (PhosphoGRID); S92 (PhosphoGRID); PMID 15665377, 17330950, 17563356, 18407956, 19684113, 19779198, 19795423, 19823750, 20702584, 21177495
- UBP1 (ubiquitin-specific protease UBP1): S530 (PhosphoGRID); S531 (PhosphoGRID); PMID 11875433, 17330950, 18407956, 19684113, 19779198, 21126336, 21177495, 19795423, 19823750
- OPI1 (transcriptional regulator OPI1): S239 (PhosphoGRID); S38 (PhosphoGRID); PMID 16407309
- CDC37 (Hsp90 co-chaperone CDC37): S14 (PhosphoGRID); S17 (PhosphoGRID); PMID 12435747, 15659792, 17220467, 17287358, 17330950, 17563356, 18407956, 19399909, 19795423, 9779198, 19779198, 20702584
- SIC1 (cyclin-dependent protein serine/threonine kinase inhibiting protein SIC1): S201 (PhosphoGRID); PMID 14756785, 16168390, 16777072, 17330950, 19795423, 20489023, 20702584
- SEC63 (protein-transporting protein SEC63): T652 (PhosphoGRID); T654 (PhosphoGRID); PMID 15671059
- GAL83 (Gal83p): S87 (PhosphoGRID); S93 (PhosphoGRID); T90 (PhosphoGRID); PMID 19897735
- HHF1 (histone H4): S2 (PhosphoGRID); PMID 15823538, 16135807
- CDC33 (translation initiation factor eIF4E): S15 (PhosphoGRID); S2 (PhosphoGRID); PMID 15665377, 17287358, 17330950, 17563356, 18407956, 19779198, 19795423, 19823750, 20702584, 21126336, 21177495, 7592868
- GCS1 (GTPase-activating protein GCS1): S157 (PhosphoGRID); PMID 17330950, 17563356, 18407956, 19779198, 20702584, 21177495
- MDG1 (Mdg1p): S288 (PhosphoGRID); PMID 15665377, 18407956, 19684113, 19779198, 19795423, 19823750, 20702584, 21177495
- YCF1 (ATP-binding cassette glutathione S-conjugate transporter YCF1): S251 (PhosphoGRID); PMID 17287358, 17563356, 18407956, 18667437, 19779198, 19795423, 19823750, 20812950, 21126336
- PEX19 (Pex19p): S62 (PhosphoGRID); PMID 18407956, 19779198, 19795423, 19823750, 21177495
- PUF6 (Puf6p): S31 (PhosphoGRID); S34 (PhosphoGRID); S35 (PhosphoGRID); PMID 17287358, 19795423, 19823750, 21126336, 17330950, 18407956, 19684113, 19779198, 20702584
- RPN4 (stress-regulated transcription factor RPN4): S214 (PhosphoGRID); S220 (PhosphoGRID); PMID 17532487
- CDC34 (SCF E2 ubiquitin-protein ligase catalytic subunit CDC34): S207 (PhosphoGRID); S216 (PhosphoGRID); S282 (PhosphoGRID); PMID 16952051, 17461777, 19779198, 21126336, 21177495
- BUR6 (negative cofactor 2 transcription regulator complex subunit BUR6): T64 (PhosphoGRID); PMID 12502746
- EIS1 (Eis1p): S775 (PhosphoGRID); PMID 17563356, 18407956, 19684113, 19779198, 19795423, 19823750, 21126336, 21177495
- NCB2 (negative cofactor 2 transcription regulator complex subunit NCB2): S112 (PhosphoGRID); PMID 12502746, 18407956
- FIP1 (cleavage polyadenylation factor subunit FIP1): S73 (PhosphoGRID); S77 (PhosphoGRID); PMID 16496213
- FPR3 (peptidylprolyl isomerase FPR3): S186 (PhosphoGRID); Y184 (PhosphoGRID); PMID 9148902, 15358193, 7559654
- SUI2 (translation initiation factor eIF2 subunit alpha): S292 (PhosphoGRID); S294 (PhosphoGRID); S301 (PhosphoGRID); PMID 11875433, 19684113, 19779198, 19795423, 19823750, 20702584, 7742363, 8035796
- TSL1 (trehalose 6-phosphate synthase/phosphatase complex subunit): S49 (PhosphoGRID); PMID 15665377, 18407956, 19779198, 21177495
- RIO1 (protein kinase RIO1): S402 (PhosphoGRID); S403 (PhosphoGRID); S409 (PhosphoGRID); S416 (PhosphoGRID); S417 (PhosphoGRID); S419 (PhosphoGRID); PMID 17725716
- MAF1 (RNA polymerase III-inhibiting protein MAF1): S159 (PhosphoGRID); S160 (PhosphoGRID); S161 (PhosphoGRID); S162 (PhosphoGRID); S388 (PhosphoGRID); PMID 21383183
